Organism: Mus musculus

Receptors in cell-cell communication lists:
Tlr4 (Toll-like receptor 4): listed by OmniPath ligrecextra; PMID 24833748

Ligand: Q91V77